MNXR185715: reaction in the MetaNetX namespace

Reaction: (31R)-8,12-diethyl-71-hydroxybacteriochlorophyllide c + 5'-deoxyadenosine + H(+) + L-methionine = (31R)-8,12-diethylbacteriochlorophyllide c + S-adenosyl-L-methionine + H2O
Mass and charge balanced.
Compounds:
- (31R)-8,12-diethyl-71-hydroxybacteriochlorophyllide c (MNXM1100451; seedM:cpd31911), C35H38MgN4O5, charge -1, SMILES CCC1=C(CO)C2=CC3=C([C@@H](C)O)C(C)=C4C(C)=C5[C@@H](C)[C@H](CCC(=O)[O-])C6=C7CC(=O)C8=C7N7C(=C8CC)C=C1N2~[Mg]7(N34)N56
- 5'-deoxyadenosine (MNXM1103313; chebi:17319), C10H13N5O3, charge 0, SMILES C[C@H]1O[C@@H](N2C=NC3=C2N=CN=C3N)[C@H](O)[C@@H]1O
- H(+) (MNXM1; mnx:PROTON), H, charge 1, SMILES [H+]
- L-methionine (MNXM738804; chebi:57844), C5H11NO2S, charge 0, SMILES CSCC[C@H]([NH3+])C(=O)[O-]
- (31R)-8,12-diethylbacteriochlorophyllide c (MNXM1100624; seedM:cpd33340), C35H38MgN4O4, charge -1, SMILES CCC1=C(C)C2=CC3=C([C@@H](C)O)C(C)=C4C(C)=C5[C@@H](C)[C@H](CCC(=O)[O-])C6=C7CC(=O)C8=C7N7C(=C8CC)C=C1N2~[Mg]7(N34)N56
- S-adenosyl-L-methionine (MNXM1363767; chebi:59789), C15H23N6O5S, charge 1, SMILES C[S+](CC[C@H]([NH3+])C(=O)[O-])C[C@H]1O[C@@H](N2C=NC3=C2N=CN=C3N)[C@H](O)[C@@H]1O
- H2O (WATER; mnx:WATER), H2O, charge 0, SMILES [H]O[H]

The same reaction in each source database:
- ModelSEED rxn44418: H2O + S-Adenosyl-L-methionine + (31R)-8,12-diethylbacteriochlorophyllide c = L-Methionine + H+ + 5'-Deoxyadenosine + (31R)-8,12-diethyl-71-hydroxybacteriochlorophyllide c
